Organism: Homo sapiens
Category: Metabolite Pathway / Metabolic

Summary:
Phosphatidylcholines (PC) are a class of phospholipids that incorporate a phosphocholine headgroup into a diacylglycerol backbone. They are the most abundant phospholipid in eukaryotic cell membranes and has both structural and signalling roles. In eukaryotes, there exist two phosphatidylcholine biosynthesis pathways: the Kennedy pathway and the methylation pathway. The Kennedy pathway begins with the direct phosphorylation of free choline into phosphocholine followed by conversion into CDP-choline and subsequently phosphatidylcholine. It is the major synthesis route in animals. The methylation pathway involves the 3 successive methylations of phosphatidylethanolamine to form phosphatidylcholine. The first reaction of the Kennedy pathway involves the cytosol-localized enzyme choline/ethanolamine kinase catalyzing the conversion of choline into phosphocholine. Second, choline-phosphate cytidylyltransferase, localized to the endoplasmic reticulum membrane, catalyzes the conversion of phosphocholine to CDP-choline. Last, choline/ethanolaminephosphotransferase catalyzes phosphatidylcholine biosynthesis from CDP-choline. It requires either magnesium or manganese ions as cofactors. A parallel Kennedy pathway forms phosphatidylethanolamine from ethanolamine - the only difference being a different enzyme, ethanolamine-phosphate cytidylyltransferase, catalyzing the second step. Phosphatidylethanolamine is also synthesized from phosphatidylserine in the mitochondrial membrane by phosphatidylserine decarboxylase. Phosphatidylethanolamine funnels into the methylation pathway in which phosphatidylethanolamine N-methyltransferase (PEMT) then catalyzes three sequential N-methylation steps to convert phosphatidylethanolamine to phosphatidylcholine. PEMT uses S-adenosyl-L-methionine as a methyl donor.

Proteins:
Phosphatidylethanolamine N-methyltransferase (PEMT, Q9UBM1); Phosphatidylserine decarboxylase proenzyme (PISD, Q9UG56); Ethanolamine-phosphate cytidylyltransferase (PCYT2, Q99447); Choline/ethanolaminephosphotransferase 1 (CEPT1, Q9Y6K0); Choline kinase alpha (CHKA, P35790); Choline-phosphate cytidylyltransferase A (PCYT1A, P49585)

Metabolites:
Adenosine diphosphate; Adenosine triphosphate; CDP-Choline; CDP-Ethanolamine; Carbon dioxide; Choline; Cytidine monophosphate; Cytidine triphosphate; DG(11M5/9M5/0:0); Ethanolamine; Hydrogen Ion; O-Phosphoethanolamine; PC(11M5/9M5); PE(11M5/9M5); PE-NMe(11M5/9M5); PE-NMe2(11M5/9M5); PS(11M5/9M5); Phosphorylcholine; Pyrophosphate; S-Adenosylhomocysteine; S-Adenosylmethionine

Reactions and transport:
1. Ethanolamine + Adenosine triphosphate => Adenosine diphosphate + Hydrogen Ion + O-Phosphoethanolamine; catalyst: Choline kinase alpha (CHKA); EC 2.7.1.82
2. Cytidine triphosphate + O-Phosphoethanolamine => CDP-Ethanolamine + Pyrophosphate; catalyst: Ethanolamine-phosphate cytidylyltransferase (PCYT2); EC 2.7.7.14
3. CDP-Ethanolamine + DG(11M5/9M5/0:0) => Cytidine monophosphate + PE(11M5/9M5); catalyst: Choline/ethanolaminephosphotransferase 1 (CEPT1)
4. PE(11M5/9M5) + S-Adenosylmethionine => S-Adenosylhomocysteine + PE-NMe(11M5/9M5); catalyst: Phosphatidylethanolamine N-methyltransferase (PEMT)
5. PE-NMe(11M5/9M5) + S-Adenosylmethionine => PE-NMe2(11M5/9M5) + S-Adenosylhomocysteine; catalyst: Phosphatidylethanolamine N-methyltransferase (PEMT); EC 2.1.1.71
6. PE-NMe2(11M5/9M5) + S-Adenosylmethionine => S-Adenosylhomocysteine + PC(11M5/9M5); catalyst: Phosphatidylethanolamine N-methyltransferase (PEMT); EC 2.1.1.71
7. Choline + Adenosine triphosphate => Adenosine diphosphate + Phosphorylcholine; catalyst: Choline kinase alpha (CHKA)
8. Cytidine triphosphate + Phosphorylcholine => CDP-Choline + Pyrophosphate; catalyst: Choline-phosphate cytidylyltransferase A (PCYT1A); EC 2.7.7.15
9. DG(11M5/9M5/0:0) + CDP-Choline => Cytidine monophosphate + PC(11M5/9M5) + Hydrogen Ion; catalyst: Choline/ethanolaminephosphotransferase 1 (CEPT1)
10. PS(11M5/9M5) => Carbon dioxide + PE(11M5/9M5); catalyst: Phosphatidylserine decarboxylase proenzyme (PISD)

References:
PMID 19915674, PMID 22791820, PMID 10893425, PMID 24387990, PMID 24387991, PMID 7918629, PMID 9083101, PMID 14702039

Pathway: Phosphatidylcholine Biosynthesis PC(11M5/9M5) (SMP0030303, PW031185)